Gluconic Acid Drug Metabolism Action Pathway (SMP0144936, PW146604)

Organism: Homo sapiens
Category: Drug Action

Compounds and other labels in the diagram:
Gluconic acid